CASP8 (Homo sapiens): relations recorded in NCI Pathway Interaction Database
The pairs below are inferred automatically from reactions and complexes. Any citations are for those, not for the pair itself.

CASP8 has its state changed by CFLAR [PMID 8681376, 9184224, 9311998, 9721089, 10783243, 10894160 and 13 more].